Relations of Homo sapiens GOT2 in Comparative Toxicogenomics Database, through Pathway Commons
Pathway Commons computed the links between genes from records about chemicals. Many just mean that two genes share a chemical or a treatment in the cited papers.

GOT2 has its expression controlled by ESR2 [PMID 20884965].
GOT2 has its state changed by AQP7 [PMID 11972053, 32406909]; AQP9 [PMID 11972053, 19341753, 32406909]; AS3MT [PMID 28537708, 32406909]; CTSL [PMID 23968587, 32406909]; GSTO1 [PMID 16930657, 32406909]; OGA; PNP [PMID 12928150, 19248796, 32406909]; SLCO1B1 [PMID 16479312, 32406909].
GOT2 is affected by (-)-epigallocatechin 3-gallate [PMID 31195006]; 17beta-hydroxy-17-methylestra-4,9,11-trien-3-one [PMID 17626249]; 2,3,7,8-tetrachlorodibenzodioxine [PMID 19684285, 19770486, 21215274, 27562557]; 3,3',4,4',5-pentachlorobiphenyl [PMID 21703328]; 4,4'-sulfonyldiphenol [PMID 34186270]; Arsenic [PMID 19818359]; Arsenic Trioxide [PMID 20458559]; Bisphenol B [PMID 34186270]; Cuprizon [PMID 34122009]; Zinc deficiency [PMID 15984569]; acrolein [PMID 32699268]; all-trans-retinoic acid [PMID 33167477]; alpha-pinene [PMID 32699268]; aristolochic acid A [PMID 33212167]; arsenite(3-) [PMID 32406909]; atrazine [PMID 22378314]; benzatropine [PMID 34122009]; benzo[a]pyrene [PMID 30157460]; bisphenol A [PMID 31601247, 34186270, 37567409]; bisphenol F [PMID 34186270]; cadmium dichloride [PMID 24527689]; caffeine [PMID 31195006]; cannabidiol [PMID 34122009]; clozapine [PMID 34122009]; cobalt dichloride [PMID 19320972].
GOT2 is affected by dicrotophos [PMID 28302478]; doxorubicin [PMID 29385562]; enzyme inhibitor [PMID 23301498]; fulvestrant [PMID 31601247]; genistein [PMID 20884965]; haloperidol [PMID 34122009]; ivermectin [PMID 32959892]; niclosamide [PMID 22576131]; ozone [PMID 32699268]; sodium arsenite [PMID 34032870]; thapsigargin [PMID 22378314]; tunicamycin [PMID 22378314]; valproic acid [PMID 23179753, 25979313, 29154799, 29501571]; volatile organic compound [PMID 32699268].
GOT2 is in a complex with G3BP1.